MNXR164268: lysophospholipase

Reaction: a 2-acyl-sn-glycero-3-phosphoethanolamine (MNXM101606) + H2O (WATER) = sn-glycero-3-phosphoethanolamine (MNXM734941) + a carboxylate (MNXM739617)
Not balanced or not checked.
EC numbers: 3.1.1.5 (lysophospholipase)

The same reaction in each source database:
- MetaCyc RXN-19311: a 1-lysophosphatidylethanolamine + H2O => a carboxylate + sn-glycero-3-phosphoethanolamine + H+
